Biotin biosynthesis in Thermus thermophilus (strain ATCC BAA-163 / DSM 7039 / HB27)

Class: Cofactor biosynthesis

Sub-pathway: biotin from 7,8-diaminononanoate
Step 2 of 2: Biotin synthase, gene bioB (TT_C0242), UniProt Q72L21, EC 2.8.1.6
  (4R,5S)-dethiobiotin + (sulfur carrier)-SH + 2 reduced [2Fe-2S]-[ferredoxin] + 2 S-adenosyl-L-methionine = (sulfur carrier)-H + biotin + 2 5'-deoxyadenosine + 2 L-methionine + 2 oxidized [2Fe-2S]-[ferredoxin] [RHEA:22060]
  Cofactors: [4Fe-4S] cluster, [2Fe-2S] cluster
  Function: Catalyzes the conversion of dethiobiotin (DTB) to biotin by the insertion of a sulfur atom into dethiobiotin via a radical-based mechanism.
  Evidence for the pathway: by sequence model
